Equation: (+)-epi-isozizaene + 4 reduced [2Fe-2S]-[ferredoxin] + 2 O2 + 4 H(+) = albaflavenone + 4 oxidized [2Fe-2S]-[ferredoxin] + 3 H2O
Left side:
- (+)-epi-isozizaene: CHEBI:51458; formula C15H24, charge 0; SMILES CC1=C2CC[C@H](C)[C@]23CC[C@@H](C3)C1(C)C
- 4 x reduced [2Fe-2S]-[ferredoxin]: GENERIC:10001; reactive part [2Fe-2S](1+) (CHEBI:33738)
- 4 x H(+) [hydron]: CHEBI:15378; formula H, charge 1; SMILES [H+]
- 2 x O2 [dioxygen]: CHEBI:15379; formula O2, charge 0; SMILES O=O
Right side:
- albaflavenone: CHEBI:51460; formula C15H22O, charge 0; SMILES CC1=C2C(=O)C[C@H](C)[C@]23CC[C@@H](C3)C1(C)C
- 4 x oxidized [2Fe-2S]-[ferredoxin]: GENERIC:10000; reactive part [2Fe-2S](2+) (CHEBI:33737)
- 3 x H2O [water]: CHEBI:15377; formula H2O, charge 0; SMILES O
Reaction SMILES (left to right): [H][C@]12CC[C@]3(C1)/C(=C(/C)C2(C)C)CC[C@@H]3C.S1[Fe]S[Fe+]1.S1[Fe]S[Fe+]1.S1[Fe]S[Fe+]1.S1[Fe]S[Fe+]1.O=O.O=O.[H+].[H+].[H+].[H+]>>[H][C@]12CC[C@]3(C1)/C(=C(/C)C2(C)C)C(=O)C[C@@H]3C.S1[Fe+]S[Fe+]1.S1[Fe+]S[Fe+]1.S1[Fe+]S[Fe+]1.S1[Fe+]S[Fe+]1.[H]O[H].[H]O[H].[H]O[H]
Status: approved, chemically balanced.

Enzymes curated in Swiss-Prot (1 proteins, 1 organisms):
- Streptomyces coelicolor (strain ATCC BAA-471 / A3(2) / M145): SCO5223 (Q9K498; physiological direction left-to-right; experimental; PMID:18234666, PMID:19858213)

Literature: PMID:18234666

Enzyme classification: EC 1.14.15.39, epi-isozizaene 5-monooxygenase
Cross-references: MetaCyc RXN-13194; KEGG R10072
Comment: Multi-step reaction: RHEA:25976 + RHEA:25980 (case 1) Multi-step reaction: RHEA:25984 + RHEA:25988 (case 2)
Rhea entry RHEA:32439.
